Organism: Leptospira interrogans serogroup Icterohaemorrhagiae serovar copenhageni (strain Fiocruz L1-130)

Sub-pathway: alpha-ribazole from 5,6-dimethylbenzimidazole
Step 1 of 2: Nicotinate-nucleotide--dimethylbenzimidazole phosphoribosyltransferase, gene cobT (LIC_13356), UniProt Q72M35, EC 2.4.2.21
  5,6-dimethylbenzimidazole + nicotinate beta-D-ribonucleotide = alpha-ribazole 5'-phosphate + nicotinate + H(+) [RHEA:11196]
  Function: Catalyzes the synthesis of alpha-ribazole-5'-phosphate from nicotinate mononucleotide (NAMN) and 5,6-dimethylbenzimidazole (DMB).
  Evidence for the pathway: by sequence model

Pathway: alpha-ribazole biosynthesis (nucleoside biosynthesis) in Leptospira interrogans serogroup Icterohaemorrhagiae serovar copenhageni (strain Fiocruz L1-130).
